Text mining of the figure suggests these Homo sapiens genes: SHH, SAV1, MST1, LATS1, LATS2, AXL, MYC, BIRC5, TEAD1, TEAD2, TEAD4, TEAD3

Caption: Canonical Hippo signaling pathway in mammals.
Paper: Hippo Signaling Pathway in Gliomas. Konstantin Masliantsev, et al. Cells. 2021 Jan;10(1):184. PMC7831924, F1
Pathway figure: Canonical Hippo signaling pathway in mammals
